3-(ethylsulfinyl)-L-alanine (cpd25624) in ModelSEED biochemistry

formula C5H11NO3S, charge 0, mass 165.0; SMILES CCS(=O)C[C@H]([NH3+])C(=O)[O-]; InChIKey CSZTZFUEOCFFJH-YGVKFDHGSA-N

Synonyms: S-ethyl-L-cysteine sulfoxide; S-ethylcysteine sulfoxide; ethiin

MetaCyc CPD-9280

Formed in:
- H2O + O2 + 3-(Ethylthio)alanine <=> H2O2 + 3-(ethylsulfinyl)-L-alanine (rxn25229)
Consumed in:
- H2O + 3-(ethylsulfinyl)-L-alanine <=> NH3 + Pyruvate + ethylsulfenate (rxn25230, EC 4.4.1.4)
- 3-(ethylsulfinyl)-L-alanine <=> Dehydroalanine + ethylsulfenate (rxn42541)